EC 4.6.1.2: guanylate cyclase (BRENDA) (part 6 of 20)
Reaction: GTP = 3',5'-cyclic GMP + diphosphate

Activators (+):
- C-type natriuretic peptide does not stimulate cGMP production; Mus musculus, Rattus norvegicus [Mueller 2006]
- GCC is activated by diarrheagenic bacterial heat-stable enterotoxins, which suppress proliferation of Caco-2 human colon carcinoma cells. Exisulind inhibits the ability of diarrheagenic bacterial heat-stable enterotoxin to induce maximal intracellular cGMP accumulation; Homo sapiens [Pitari 2006]
- NO treatment elevates the enzyme activity shortly after application, but does not significantly affect the steady-state levels of cGMP; Sus scrofa [Perkins 2009]
- NO-independent sGC activation is synergistic with NO-sGC stimulation; Mus musculus [Nagayama 2008]
- direct stimulation of cGMP synthesis and activation of mitogen-activated protein kinase signaling pathways underlies the capacity of Mn2+ to augment NF-kappaB-dependent gene expression in astrocytes; Mus musculus [Moreno 2008]
- effects of activators and inhibitors on enzyme regulation, overview; Mus musculus, Homo sapiens, Rattus norvegicus, Sus scrofa, Bos taurus, Oryctolagus cuniculus, Canis lupus familiaris, Ovis aries [Hoenicka 2008]
- electrical field stimulation partially activates the enzyme and induces smooth muscle relaxation, overview; Didelphis albiventris [Matsuda 2008]
- for maximal activity, msGC required both NO and YC-1; Manduca sexta [Hu 2008]
- guanylate cyclase activation mechanism, overview; Chlamydomonas reinhardtii [Winger 2008]
- guanylin is totally ineffective in stimulating ONE-GC; Rattus norvegicus [Duda 2008]
- identification of stimulating acryl-amide compounds, that act independently of YC-1 stimulators and promote smooth muscle relaxation; Homo sapiens [Stasch 2009]
- insensitive to NO; Bombyx mori, Apis mellifera, Manduca sexta, Tribolium castaneum, Anopheles gambiae, Drosophila pseudoobscura, Caldanaerobacter subterraneus subsp. tengcongensis [Vermehren 2006]
- insensitive to NO stimulation, bovine calmodulin fails to stimulate the enzyme; Leishmania donovani [Karmakar 2006]
- neither staurosporine nor Go6976 activate isoforms GC-A or GC-B; Homo sapiens [Robinson 2011]
- no affinity for O2, the mechanism of oxygen exclusion by sGC not only involves the lack of hydrogen bonding in the distal heme pocket, but also depends on structural elements from other domains of sGC; Caldanaerobacter subterraneus subsp. tengcongensis [Martin 2006]
- no nitrosylating and activating effect by S-nitrosoglutathione; Cricetinae [Sayed 2008]
- none of the atypical sGCs are activated by the NO-independent, but heme-dependent, sGC stimulator BAY 41-2272; Drosophila melanogaster [Vermehren 2006]
- sGC is influenced by the light conditions, overview; Ipomoea nil [Szmidt-Jaworska 2008]
- soluble GC alpha-1 and beta-1 subunit mRNA levels are increased in the lungs, but not in the aorta in a sepsis model, overview; Rattus norvegicus [Fernandes 2008]
- soluble guanylyl cyclase beta-3 subunit responds poorly to nitric oxide; Lymnaea stagnalis [Ribeiro 2010]
- synthesis of STa, exogenous heat-stable enterotoxin, fragments peptide 3 and peptide 6, which behave as agonists in stimulating cGMP production, overview; Mus musculus, Homo sapiens [Tian 2008]
- the nitric oxide system is an activator of renal soluble GC; Canis lupus familiaris [Martin 2007]
- tirofiban, which mimics the structure of arginine-glycine-aspartic acid peptides, up-regulates soluble guanylate cyclase beta1 subunit, sGC-beta1, expression in contractile vascular smooth muscle cells and in aorta from rats, and tirofiban reverses the down-regulation of soluble guanylate cyclase content promoted by chronic treatment with NO donors and NO donor tachyphylaxis; Rattus norvegicus [Ruiz-Torres 2009]
- treatment of mice with angiotensin II results in enhanced pulmonary mRNA expression of spliced GC-A, which is concomitant to diminished GC-A/cGMP responses to atrial natriuretic peptide, overview; Mus musculus [Hartmann 2008]
- (R)-3',5-dihydroxy-4',7-dimethoxyspiro(2H-1-benzopyran-3(4H)-7'-bicyclo[4.2.0]-octa[1,3,5]-trien)4-one (activates the soluble guanylate cyclase exhibiting a vasorelaxing effect on the aortic ring, the compound is isolated from bulbs of South African Hyacinthaceae, i.e. Drimiopsis maculata, Eucomis schiffii, Urginea epigea, Drimia altissima, mass spectrometric identification. The compound counteracts vasocontractory agents, overview); Rattus norvegicus [Fusi 2008]
- (Z)-1-(N,N-diethylamino)diazen-1-ium-1,2-diolate (sGC ferrous-nitrosyl complex adopts two 5-coordinate conformations, a lower activity closed form, which releases NO slowly, and a higher activity open form, which releases NO rapidly); Rattus norvegicus [Winger 2007]
- 1-benzyl-3-(hydroxymethyl-2-furyl)indazole (trivial name YC-1, allosteric activator, synergistically increases the catalytic activity in the presence of NO); Rattus norvegicus [Lamothe 2004]
- 2'-deoxy-3'-GMP (the addition of the effector to CO-activated enzyme causes the original 6-coordinate CO-heme to convert to an end product that is an equimolar mixture of a 5- and a new 6-coordinate CO-heme); Bos taurus [Makino 2018]
- 2'-deoxy-ATP (poor allosteric activator); Homo sapiens [Robinson 2012]
- 2'-deoxy-GTP (poor allosteric activator); Homo sapiens [Robinson 2012]
- 2,2-diethyl-1-nitroso-oxyhydrazine (0.1 mM, 87fold increase in activity, NO-relasing substance); Homo sapiens [Koglin 2004]
- 2,2-diethyl-1-nitroso-oxyhydrazine (70-80% activation at 0.01 mM in presence of 2 mM GSH); Bos taurus [Mayer 2008]
- 2,2-diethyl-1-nitroso-oxyhydrazine (NO donor, 0.1 mM, 242fold activation); Homo sapiens [Koglin 2003]
- 2-(N,N-diethylamino)-diazenolate-2-oxide (stimulates 4.3fold); Rattus norvegicus [Rothkegel 2007]
- 2-(N,N-diethylamino)diazenolate-2-oxide (the wild type enzyme shows 59fold stimulation of activity at 0.001 mM 2-(N,N-diethylamino)diazenolate-2-oxide); Rattus norvegicus [Baskaran 2011a]
- 2-[1-[(2-fluorophenyl)methyl]-1H-pyrazolo[3,4-b]pyridin-3-yl]-5(4-morpholinyl)-4,6-pyrimidinediamine (trivial name BAY 41-8543, 66fold activation at 0.1 mM, strong synergistic activation in the presence of NO); Homo sapiens [Schmidt 2003]
- 3-(5'-hydroxymethyl-2'-furyl)-1-benzylindazole (0.2 mM, 80fold activation of recombinant sGC); Homo sapiens [Koglin 2003]
- 3-(5'-hydroxymethyl-2'-furylf)-1-benzylimdazole (activation); Rattus norvegicus [Hoenicka 1999]
- 3-(5'-hydroxymethyl-2'furyl)-1-benzyl-indazole (0.1 mM, approx. 50fold stimulation, more than 2000fold stimulation in the presence of 0.1 mM sodium prusside); Homo sapiens [Lee 2000]
- 3-(5'-hydroxymethyl-3'-furyl)-1-benzylindazole; Rattus norvegicus [Winger 2007]
- 3-ethyl-3-(ethylaminoethyl)-1-hydroxy-2-oxo-1-triazene (i.e. NOC-12); Homo sapiens [Emmons 2009]
- 3-ethyl-3-(ethylaminoethyl)-1-hydroxy-2-oxo-1-triazene (stimulates via release of NO); Bos taurus [Mathis 2008]
- 3-morpholinosydnonimine (i.e. SIN-1); Mus musculus [Zhou 2008a]
- 4-((4-carboxybutyl){2-[(4-phenethyl-benzyl)oxy]-phenethyl}amino)methyl[benzoic]acid (NO- and heme-independent sGC activator, stimulates 15fold, stimulation increases up to 30fold in the presence of 1H-(1,2,4)-oxadiazole-(4,3-a)-quinoxalin-1-one); Rattus norvegicus [Rothkegel 2007]
- 4-[((4-carboxybutyl){2-[(4-phenethylbenzol)oxy]phenethyl}amino)methyl] benzoic acid (trivial name BAY 58-2667, heme-independent activator, 30fold activation at 0.01 mM); Homo sapiens [Schmidt 2003]
- 5-[1-(phenylmethyl)-1H-indazol-3-yl]-2-furanmethanol (the wild type enzyme shows 6fold stimulation of activity at 0.1 mM); Rattus norvegicus [Baskaran 2011a]
- 5-cyclopropyl-2-[1-(2-fluoro-benzyl)-1H-pyrazolo[3,4-b]pyridin-3-yl]-pyrimidin-4-ylamine (NO-independent but heme-dependent sGC stimulator, stimulates the enzyme in a concentration-dependent manner); Rattus norvegicus [Rothkegel 2007]
- 5-cyclopropyl-2-[1-(2-fluorobenzyl)-1H-pyrazolo[3,4-b]pyridin-3-yl]-pyrimidin-4-ylamine; Caldanaerobacter subterraneus subsp. tengcongensis [Martin 2006]
- [1,2,4]-oxadiazolo[4,3-a]quinoxalin-1-one (potentiates the activating effect of HMR-1766 on the wild-type enzyme); Mus musculus [Zhou 2008a]
- A-350619 (a heme-dependent stimulator of sGC, structurally not related to YC-1, but synergistic to YC-1 and sodium nitroprusside for the binding site); Mus musculus, Homo sapiens, Rattus norvegicus, Bos taurus, Oryctolagus cuniculus, Canis lupus familiaris, Ovis aries [Hoenicka 2008]
- A-350619 (a heme-dependent stimulator of sGC, structurally not related to YC-1, but synergistic to YC-1 and sodium nitroprusside for the binding site, 70fold activation as sole stimulator, 160fold in presence of YC-1 and 230fold in presence of sodium nitroprusside); Sus scrofa [Hoenicka 2008]
- A-778935 (i.e. cis-3-[2-(2,2-dimethyl-propylsulfanyl)pyridin-3-yl]-N-(3-hydroxycyclohexyl-)acrylamide, derived from the YC-1 structure, activates the enzyme is a synergistic fashion with the NO donor sodium nitroprusside); Mus musculus, Homo sapiens, Rattus norvegicus, Sus scrofa, Bos taurus, Oryctolagus cuniculus, Canis lupus familiaris, Ovis aries [Hoenicka 2008]
- Activator protein (from rat lung); Rattus norvegicus [Tsai 1978]
- adenosine 5'-[beta,gamma-imido]triphosphate (activation); Dictyostelium discoideum [Janssens 1988]
- adenylylimidophosphate (activation); Rattus norvegicus [Chang 1990]
- arachidonic acid peroxide (activation); Homo sapiens [Asano 1977]
- ataciguat (HMR 1766); Rattus norvegicus [Haase 2010]
- ATP (ATP binding to the allosteric site is essential for the activation of isoform GC-B under physiologic condition. ATP increases the activities 2.4fold for isoform GC-A and 1.4fold for isoform GC-B); Homo sapiens [Robinson 2012]
- ATP (ATP-binding pocket and second, the transduction region, structure modelling, overview. The binding pocket resides in the smaller, N-terminal lobe of the ARM and the transduction region in the larger, predominantly helical, C-terminal lobe, overview. ATP-dependent mode of ANF-RGC signal transduction mechanism); Mus musculus [Duda 2009]
- ATP (induces a concentration-dependent increase in basal and atrial natriuretic peptide 1-28-stimulated GC activity of glomerular and papillary membranes that is significantly higher in spontaneously hypertensive rats than in age-matched Wistar Kyoto rats); Rattus norvegicus [Woodard 2006]
- ATP (mechanism involving ATP pre-binding is physiologically relevant to activation of retinal guanylate cyclase, inhibition at high concentrations); Bos taurus [Yamazaki 2005]
- ATP(gamma)S (activation); Rattus norvegicus [Hakki 1993, Chang 1990]
- ATPgammaS (is more effective than ATP on glomerular and papillary membranes, has little effect on GC activity in solubilized membranes); Rattus norvegicus [Woodard 2006]
- atrial natriuretic factor (binding the hormone to the GC-A extracellular domain activates its intracellular catalytic domain, overview); Mus musculus [Duda 2009]
- atrial natriuretic peptide; Mus musculus, Homo sapiens, Rattus norvegicus [Madhani 2006, Hodson 2006, Hartmann 2008, Shpakov 2010]
- atrial natriuretic peptide (activation of isoforms GC-A and GC-B); Homo sapiens, Rattus norvegicus, Oryctolagus cuniculus [Rambotti 2002]
- atrial natriuretic peptide (activation of the particulate form); Bos taurus [Bocanera 1999]
- atrial natriuretic peptide (highly effective in stimulating cGMP production in MA-10 cells); Mus musculus [Mueller 2006]
- atrial natriuretic peptide (increases cGMP production up to 300fold); Rattus norvegicus [Mueller 2006]
- atrial natriuretic peptide 1-28 (increases GC enzymatic activity of glomerular and papillary membranes in a concentration-dependent manner); Rattus norvegicus [Woodard 2006]
- atrial NP 1-28; Bos taurus [Alfonzo 2006]
- B-type natriuretic peptide; Mus musculus [Hartmann 2008]
- BAY 41-2272; Mus musculus, Homo sapiens, Sus scrofa, Bos taurus, Oryctolagus cuniculus, Canis lupus familiaris [Zhou 2008a, Hoenicka 2008, Morbidelli 2010]
- BAY 41-2272 (3-(4-amino-5-cyclopropylpyrimidin-2-yl)-1-(2-fluorobenzyl)-1H-pyrazolo[3,4-b]pyridine, synergistic activator of sGC); Homo sapiens [Newton 2010]
- BAY 41-2272 (a direct sGC activator); Rattus norvegicus [El-Awady 2008]
- BAY 41-2272 (a soluble guanylyl cyclase stimulator, it attenuates ischemia/reperfusion phorbol-12-myristate-13-acetate-induced lung injury by interfering with the activation NADPH oxidases); Oryctolagus cuniculus [Egemnazarov 2008]
- BAY 41-2272 (allosteric activator); Bos taurus [Roy 2008]
- BAY 41-2272 (also termed BAY 41, Riociguat or IWP-051, a small molecule sGC agonist that activates only the mature ferrous sGC heterodimer. The ligand binding does not require the help of Hsp90); Mammalia [Stuehr 2021]
- BAY 41-2272 (an allosteric activator); Rattus norvegicus [Derbyshire 2008]
- BAY 41-2272 (heme-dependent sGC activator); Homo sapiens [Miller 2010]
- BAY 41-2272 (i.e. 5-cyclopropyl-2-[1-(2-fluorobenzyl)-1H-pyrazolo[3,4-b]pyridin-3-yl]pyrimidin-4-ylamine); Oryctolagus cuniculus [Toque 2008]
- BAY 41-2272 (is effective against pulmonary hypertension in a rat model); Rattus norvegicus [Hoenicka 2008]
- BAY 41-2272 (is effective against pulmonary hypertension in an ovine model); Ovis aries [Hoenicka 2008]
- BAY 41-2272 (one molecule is required for maximal enzyme activation and is tightly associated with sGC); Bos taurus [Yazawa 2006]
- BAY 41-2272 (riociguat, allosteric stimulator); Homo sapiens [Ramanathan 2011]
- BAY 41-2272 (sGC stimulant, relaxes newborn, but not adult bronchial muscle); Rattus norvegicus [Belik 2007]
- BAY 41-2272 (sGC stimulator); Homo sapiens [Sovershaev 2009]
- BAY 41-2272 (stimulator of the NO-independent, heme-dependent soluble guanylate cyclase, acts independently of and in synergism with NO producing anti-aggregatory, anti-proliferative, and vasodilatory effects, overview); Homo sapiens [Stasch 2009]
- BAY 41-2272 (the addition of the effector to CO-activated enzyme causes the original 6-coordinate CO-heme to convert to an end product that is an equimolar mixture of a 5- and a new 6-coordinate CO-heme); Bos taurus [Makino 2018]
- BAY 41-8543; Mus musculus, Homo sapiens, Sus scrofa, Bos taurus, Oryctolagus cuniculus, Ovis aries [Hoenicka 2008]
- BAY 41-8543 (i.e. 2-[1-(2-fluorobenzyl)-1H-pyrazolo[3,4-b]pyridin-3-yl]-5-(4-morpholinyl)pyrimidine-4,6-diamine, a sGC stimulator); Mus musculus [Nagayama 2008]
- BAY 41-8543 (lowers blood pressure in normotensive dogs); Canis lupus familiaris [Hoenicka 2008]
- BAY 41-8543 (lowers blood pressure in normotensive rats); Rattus norvegicus [Hoenicka 2008]
- BAY 41-8543 (stimulator of the NO-independent, heme-dependent soluble guanylate cyclase, acts independently of and in synergism with NO producing anti-aggregatory, anti-proliferative, and vasodilatory effects, overview); Homo sapiens [Stasch 2009]
- BAY 58-2667; Mus musculus, Bos taurus, Oryctolagus cuniculus [Hoenicka 2008]
- BAY 58-2667 (BAY 58, a small molecule sGC agonist that activates only the heme-free or heme-oxidized forms of sGC. The ligand binding does not require the help of Hsp90); Mammalia [Stuehr 2021]
- BAY 58-2667 (activates the NO- and haem-independent soluble guanylate cyclase, the compound is capable of selectively activating the oxidized/haem-free enzyme via binding to the enzyme's haem pocket, causing pronounced vasodilatation); Homo sapiens [Schmidt 2009]
- BAY 58-2667 (activates the heme-free sGC 200fold, the activation is increased by inhibitor 1H-[1,2,4]oxidazolol[4,3a]quinoxalin-1-one); Sus scrofa [Hoenicka 2008]
- BAY 58-2667 (cinaciguat, a soluble guanylate cyclase activator); Homo sapiens [Mueck 2010]
- BAY 58-2667 (cinaciguat, sGC activator); Homo sapiens [Sovershaev 2009]
- BAY 58-2667 (improves cardiac output accompanied with a drop in mean arterial pulmonary artery, right atrial, and pulmonary wedge pressure); Canis lupus familiaris [Hoenicka 2008]
- BAY 58-2667 (inhaled as microparticles, it is effective in eliciting pulmonary vasodilation in lambs); Ovis aries [Hoenicka 2008]
- BAY 58-2667 (long term treatment causes a slight decrease in systolic blood pressure); Rattus norvegicus [Hoenicka 2008]
- BAY 58-2667 (relaxes mesocolon specimen of type 2 diabetic patients, and induces potent arterial and venous vasodilation in patients with heart failure); Homo sapiens [Hoenicka 2008]
- BAY 60-2270 (also termed BAY 60 or Cinaciguat, a small molecule sGC agonist that activates only the heme-free or heme-oxidized forms of sGC. The ligand binding does not require the help of Hsp90); Mammalia [Stuehr 2021]
- BAY 60-2770 (activator BAY 60-2770 has higher efficiency on the purified protein than BAY 58-2667, i.e. cinaciguat); Homo sapiens [Soemmer 2018]
- BAY 60-2770 (i.e. 4-([(4-carboxybutyl)[2-(5-fluoro-2-([4'-(trifluoromethyl)biphenyl-4-yl]methoxy)phenyl)ethyl]amino]methyl)benzoic acid, NO-independent activation, the compound attenuates pig serum-induced liver fibrosis in vivo but does not affect blodd pressure in spontaneously hypertensive rats, overview); Rattus norvegicus [Knorr 2008]
- BaY 63-2521 (a heme-dependent stimulator of sGC); Homo sapiens [Hoenicka 2008]
- BaY 63-2521 (i.e. methyl 4,6-diamino-2-[1-(2-fluorobenzyl)-1H-pyrazolo[3,4-b]pyridin-3-yl]pyrimidin-5-ylmethylcarbamate, analysis of safety, tolerability, pharmacokinetics, and pharmacodynamics and pharmacodynamic effects of the compound, which is beneficial in reduction of blood pressure, overview); Homo sapiens [Frey 2008b]
- BaY 63-2521 (i.e. methyl-4,6-diamino-2-(1-(2-fluorobenzyl)-1H-pyrazolo[3,4-b]pyridin-3-yl)pyrimindin-5-ylmethylcarbamate, stimulates sGC directly and sensitizes it to NO, causes enzyme upregulation in pulmonary arterial hypertension lungs); Mus musculus, Homo sapiens, Rattus norvegicus [Schermuly 2008]
- BaY 63-2521 (stimulator of the NO-independent, heme-dependent soluble guanylate cyclase, acts independently of and in synergism with NO producing anti-aggregatory, anti-proliferative, and vasodilatory effects, overview); Homo sapiens [Stasch 2009]
- BAY41-2272 (i.e. 5-cyclopropyl-2-[1-(2-fluoro-benzyl)-1H-pyrazolo[3,4-b]pyridin-3-yl]-pyrimidin-4-ylamine); Homo sapiens [Sharina 2008]
- bicarbonate (activates cGMP-producing ability of guanylyl cyclase-D, a membrane guanylate cyclase exclusively expressed in the CO2-responsive olfactory sensory neurons, by directly acting on the intracellular cyclase domain of GC-D. The molecular mechanism for pH-independent GC-D activation is distinct from the release-from-repression model for other membrane guanylate cyclases, overview); Mus musculus [Sun 2009]
- brain natriuretic peptide (activation of isoforms GC-A and GC-B); Homo sapiens, Rattus norvegicus, Oryctolagus cuniculus [Rambotti 2002]
- brain natriuretic peptide (highly effective in stimulating cGMP production in MA-10 cells); Mus musculus [Mueller 2006]
- C-type natriuretic peptide; Bos taurus, Rattus norvegicus [Borges 2001, Shpakov 2010]
- C-type natriuretic peptide (activation of isoforms GC-A and GC-B); Homo sapiens, Rattus norvegicus, Oryctolagus cuniculus [Rambotti 2002]
- C-type NP 1-22; Bos taurus [Alfonzo 2006]
- C-type NP 1-53 (activation in a dose-dependent manner); Bos taurus [Alfonzo 2006]

References:
[Janssens 1988] Janssens, P.M.V.; de Jong, C.C.C. A magnesium-dependent guanylate cyclase in cell-free preparations of Dictyostelium discoideum (1988), Biochem. Biophys. Res. Commun., 150, 405-411.
[Tsai 1978] Tsai, S.C.; Manganiello, V.C.; Vaughan, M. Purification of guanylate cyclase from rat liver supernatant (1978), J. Biol. Chem., 253, 8452-8457.
[Asano 1977] Asano, T.; Hidaka, H. Purification of guanylate cyclase from human platelets and effect of arachidonic acid peroxide (1977), Biochem. Biophys. Res. Commun., 78, 910-918.
[Hoenicka 1999] Hoenicka, M.; Becker, E.M.; Apeler, H.; Sirichoke, T.; Schroeder, H.; Gerzer, R.; Stasch, J.P. Purified soluble guanylyl cyclase expressed in a baculovirus/Sf9 system: stimulation by YC-1, nitric oxide, and carbon monoxide (1999), J. Mol. Med., 77, 14-23.
[Hakki 1993] Hakki, S.; Crane, M.; Hugues, M.; O'Hanley, P.; Waldman, S.A. Solubilization and characterization of functionally coupled Escherichia coli heat-stable toxin receptors and particulate guanylate cyclase associated with the cytoskeleton compartment of intestinal membranes (1993), Int. J. Biochem., 25, 557-566.
[Bocanera 1999] Bocanera, L.V.; Martinetto, H.; Flawia, M.M.; Pisarev, M.A. Partial characterization of guanylyl cyclase activity in calf thyroid (1999), Endocr. Res., 25, 215-228.
[Chang 1990] Chang, C.H.; Kohse, K.P.; Chang, B.; Hirata, M.; Jiang, B.; Douglas, J.E.; Murad, F. Characterization of ATP-stimulated guanylate cyclase activation in rat lung membranes (1990), Biochim. Biophys. Acta, 1052, 159-165.
[Borges 2001] Borges, A.; de Villarroel, S.S.; Winand, N.J.; de Becemberg, I.L.; Alfonzo, M.J.; de Alfonzo, R.G. Molecular and biochemical characterization of a CNP-sensitive guanylyl cyclase in bovine tracheal smooth muscle (2001), Am. J. Respir. Cell Mol. Biol., 25, 98-103.
[Koglin 2004] Koglin, M.; Behrends, S. Native human nitric oxide sensitive guanylyl cyclase: purification and characterization (2004), Biochem. Pharmacol., 67, 1579-1585.
[Lamothe 2004] Lamothe, M.; Chang, F.J.; Balashova, N.; Shirokov, R.; Beuve, A. Functional Characterization of Nitric Oxide and YC-1 Activation of Soluble Guanylyl Cyclase: Structural Implication for the YC-1 Binding Site? (2004), Biochemistry, 43, 3039-3048.
[Schmidt 2003] Schmidt, P.; Schramm, M.; Schroder, H.; Stasch, J.P. Mechanisms of nitric oxide independent activation of soluble guanylyl cyclase (2003), Eur. J. Pharmacol., 468, 167-174.
[Koglin 2003] Koglin, M.; Behrends, S. A Functional domain of the a1 subunit of soluble guanylyl cyclase is necessary for activation of the enzyme by nitric oxide and YC-1 but is not involved in heme binding (2003), J. Biol. Chem., 278, 12590-12597.
[Rambotti 2002] Rambotti, M.G.; Spreca, A.; Giambanco, I.; Sorci, G.; Donato, R. Ultracytochemistry as a tool for the study of the cellular and subcellular localization of membrane-bound guanylate cyclase (GC) activity. Applicability to both receptor-activated and receptor-independent GC activity (2002), Mol. Cell. Biochem., 230, 85-96.
[Lee 2000] Lee, Y.C.; Martin, E.; Murad, F. Human recombinant soluble guanylyl cyclase: expression, purification, and regulation (2000), Proc. Natl. Acad. Sci. USA, 97, 10763-10768.
[Yamazaki 2005] Yamazaki, M.; Usukura, J.; Yamazaki, R.K.; Yamazaki, A. ATP binding is required for physiological activation of retinal guanylate cyclase (2005), Biochem. Biophys. Res. Commun., 338, 1291-1298.
[Woodard 2006] Woodard, G.E.; Zhao, J.; Rosado, J.A. Different effect of ATP on ANP receptor guanylyl cyclase in spontaneously hypertensive and normotensive rats (2006), Acta Physiol. (Oxf.), 188, 195-206.
[Belik 2007] Belik, J.; Hehne, N.; Pan, J.; Behrends, S. Soluble guanylate cyclase-dependent relaxation is reduced in the adult rat bronchial smooth muscle (2007), Am. J. Physiol. Lung Cell Mol. Physiol., 292, L699-L703.
[Martin 2007] Martin, F.L.; Supaporn, T.; Chen, H.H.; Sandberg, S.M.; Matsuda, Y.; Jougasaki, M.; Burnett, J.C. Distinct roles for renal particulate and soluble guanylyl cyclases in preserving renal function in experimental acute heart failure (2007), Am. J. Physiol. Regul. Integr. Comp. Physiol., 293, R1580-R1585.
[Duda 2008] Duda, T.; Sharma, R.K. ONE-GC membrane guanylate cyclase, a trimodal odorant signal transducer (2008), Biochem. Biophys. Res. Commun., 367, 440-445.
[Madhani 2006] Madhani, M.; Okorie, M.; Hobbs, A.J.; MacAllister, R.J. Reciprocal regulation of human soluble and particulate guanylate cyclases in vivo (2006), Br. J. Pharmacol., 149, 797-801.
[Mueller 2006] Mueller, D.; Cortes-Dericks, L.; Budnik, L.T.; Brunswig-Spickenheier, B.; Pancratius, M.; Speth, R.C.; Mukhopadhyay, A.K.; Middendorff, R. Homologous and lysophosphatidic acid-induced desensitization of the atrial natriuretic peptide receptor, guanylyl cyclase-A, in MA-10 leydig cells (2006), Endocrinology, 147, 2974-2985.
[Karmakar 2006] Karmakar, S.; Ukil, A.; Mukherjee, S.; Das, P.K. Regulation of guanylyl cyclase by intracellular Ca2+ in relation to the infectivity of the protozoan parasite, Leishmania donovani (2006), Int. J. Biochem. Cell Biol., 38, 1277-1289.
[Yazawa 2006] Yazawa, S.; Tsuchiya, H.; Hori, H.; Makino, R. Functional characterization of two nucleotide-binding sites in soluble guanylate cyclase (2006), J. Biol. Chem., 281, 21763-21770.
[Martin 2006] Martin, E.; Berka, V.; Bogatenkova, E.; Murad, F.; Tsai, A.L. Ligand selectivity of soluble guanylyl cyclase: effect of the hydrogen-bonding tyrosine in the distal heme pocket on binding of oxygen, nitric oxide, and carbon monoxide (2006), J. Biol. Chem., 281, 27836-27845.
[Winger 2007] Winger, J.A.; Derbyshire, E.R.; Marletta, M.A. Dissociation of nitric oxide from soluble guanylate cyclase and heme-nitric oxide/oxygen binding domain constructs (2007), J. Biol. Chem., 282, 897-907.
[Vermehren 2006] Vermehren, A.; Langlais, K.K.; Morton, D.B. Oxygen-sensitive guanylyl cyclases in insects and their potential roles in oxygen detection and in feeding behaviors (2006), J. Insect Physiol., 52, 340-348.
[Alfonzo 2006] Alfonzo, M.J.; de Aguilar, E.P.; de Murillo, A.G.; de Villarroel, S.S.; de Alfonzo, R.G.; Borges, A.; de Becemberg, I.L. Characterization of a G protein-coupled guanylyl cyclase-B receptor from bovine tracheal smooth muscle (2006), J. Recept. Signal Transduct. Res., 26, 269-297.
[Pitari 2006] Pitari, G.M.; Li, T.; Baksh, R.I.; Waldman, S.A. Exisulind and guanylyl cyclase C induce distinct antineoplastic signaling mechanisms in human colon cancer cells (2006), Mol. Cancer Ther., 5, 1190-1196.
[Rothkegel 2007] Rothkegel, C.; Schmidt, P.M.; Atkins, D.J.; Hoffmann, L.S.; Schmidt, H.H.; Schroeder, H.; Stasch, J.P. Dimerization region of soluble guanylate cyclase characterized by bimolecular fluorescence complementation in vivo (2007), Mol. Pharmacol., 72, 1181-1190.
[Hodson 2006] Hodson, C.A.; Ambrogi, I.G.; Scott, R.O.; Mohler, P.J.; Milgram, S.L. Polarized apical sorting of guanylyl cyclase C is specified by a cytosolic signal (2006), Traffic, 7, 456-464.
[Zhou 2008a] Zhou, Z.; Pyriochou, A.; Kotanidou, A.; Dalkas, G.; van Eickels, M.; Spyroulias, G.; Roussos, C.; Papapetropoulos, A. Soluble guanylyl cyclase activation by HMR-1766 (ataciguat) in cells exposed to oxidative stress (2008), Am. J. Physiol. Heart Circ. Physiol., 295, H1763-H1771.
[Perkins 2009] Perkins, W.J.; Kost, S.L.; Danielson, M.A. Prolonged NO treatment decreases alpha adrenoreceptor agonist responsiveness in porcine pulmonary artery due to persistent soluble guanylyl cyclase activation (2009), Am. J. Physiol. Lung Cell Mol. Physiol., 296, 666-673.
[Egemnazarov 2008] Egemnazarov, B.; Sydykov, A.; Schermuly, R.T.; Weissmann, N.; Stasch, J.P.; Sarybaev, A.S.; Seeger, W.; Grimminger, F.; Ghofrani, H.A. Novel soluble guanylyl cyclase stimulator BAY 41-2272 attenuates ischemia/reperfusion induced lung injury (2008), Am. J. Physiol. Lung Cell Mol. Physiol., 296, L462-L469.
[Knorr 2008] Knorr, A.; Hirth-Dietrich, C.; Alonso-Alija, C.; Haerter, M.; Hahn, M.; Keim, Y.; Wunder, F.; Stasch, J.P. Nitric oxide-independent activation of soluble guanylate cyclase by BAY 60-2770 in experimental liver fibrosis (2008), Arzneimittelforschung, 58, 71-80.
[Derbyshire 2008] Derbyshire, E.R.; Gunn, A.; Ibrahim, M.; Spiro, T.G.; Britt, R.D.; Marletta, M.A. Characterization of two different five-coordinate soluble guanylate cyclase ferrous-nitrosyl complexes (2008), Biochemistry, 47, 3892-3899.
[Tian 2008] Tian, X.; Michal, A.M.; Li, P.; Wolfe, H.R.; Waldman, S.A.; Wickstrom, E. STa peptide analogs for probing guanylyl cyclase C (2008), Biopolymers, 90, 713-723.
[Winger 2008] Winger, J.A.; Derbyshire, E.R.; Lamers, M.H.; Marletta, M.A.; Kuriyan, J. The crystal structure of the catalytic domain of a eukaryotic guanylate cyclase (2008), BMC Struct. Biol., 8, 42.
[El-Awady 2008] El-Awady, M.S.; Smirnov, S.V.; Watson, M.L. Desensitization of the soluble guanylyl cyclase/cGMP pathway by lipopolysaccharide in rat isolated pulmonary artery but not aorta (2008), Br. J. Pharmacol., 155, 1164-1173.
[Hoenicka 2008] Hoenicka, M.; Schmid, C. Cardiovascular effects of modulators of soluble guanylyl cyclase activity (2008), Cardiovasc. Hematol. Agents Med. Chem., 6, 287-301.
[Ruiz-Torres 2009] Ruiz-Torres, M.P.; Griera, M.; Chamorro, A.; Diez-Marques, M.L.; Rodriguez-Puyol, D.; Rodriguez-Puyol, M. Tirofiban increases soluble guanylate cyclase in rat vascular walls: pharmacological and pathophysiological consequences (2009), Cardiovasc. Res., 82, 125-132.
[Sayed 2008] Sayed, N.; Kim, D.D.; Fioramonti, X.; Iwahashi, T.; Duran, W.N.; Beuve, A. Nitroglycerin-induced S-nitrosylation and desensitization of soluble guanylyl cyclase contribute to nitrate tolerance (2008), Circ. Res., 103, 606-614.
[Schermuly 2008] Schermuly, R.T.; Stasch, J.P.; Pullamsetti, S.S.; Middendorff, R.; Mueller, D.; Schlueter, K.D.; Dingendorf, A.; Hackemack, S.; Kolosionek, E.; Kaulen, C.; Dumitrascu, R.; Weissmann, N.; Mittendorf, J.; Klepetko, W.; Seeger, W.; Ghofrani, H.A.; Grimminger, F. Expression and function of soluble guanylate cyclase in pulmonary arterial hypertension (2008), Eur. Respir. J., 32, 881-891.
[Matsuda 2008] Matsuda, N.M.; Lemos, M.C.; Feitosa, R.L. The effect of guanylate cyclase inhibitors on non-adrenergic and non-cholinergic neurogenic relaxations of the South American opossum lower esophageal sphincter (2008), Fundam. Clin. Pharmacol., 22, 299-304.
[Stasch 2009] Stasch, J.P.; Hobbs, A.J. NO-independent, haem-dependent soluble guanylate cyclase stimulators (2009), Handb. Exp. Pharmacol., 191, 277-308.
[Schmidt 2009] Schmidt, H.H.; Schmidt, P.M.; Stasch, J.P. NO- and haem-independent soluble guanylate cyclase activators (2009), Handb. Exp. Pharmacol., 191, 309-339.
[Sharina 2008] Sharina, I.G.; Jelen, F.; Bogatenkova, E.P.; Thomas, A.; Martin, E.; Murad, F. Alpha1 soluble guanylyl cyclase (sGC) splice forms as potential regulators of human sGC activity (2008), J. Biol. Chem., 283, 15104-15113.
[Roy 2008] Roy, B.; Halvey, E.J.; Garthwaite, J. An enzyme-linked receptor mechanism for nitric oxide-activated guanylyl cyclase (2008), J. Biol. Chem., 283, 18841-18851.
[Hu 2008] Hu, X.; Murata, L.B.; Weichsel, A.; Brailey, J.L.; Roberts, S.A.; Nighorn, A.; Montfort, W.R. Allostery in recombinant soluble guanylyl cyclase from Manduca sexta (2008), J. Biol. Chem., 283, 20968-20977.
[Hartmann 2008] Hartmann, M.; Skryabin, B.V.; Mueller, T.; Gazinski, A.; Schroeter, J.; Gassner, B.; Nikolaev, V.O.; Buenemann, M.; Kuhn, M. Alternative splicing of the guanylyl cyclase-A receptor modulates atrial natriuretic peptide signaling (2008), J. Biol. Chem., 283, 28313-28320.
[Frey 2008b] Frey, R.; Mueck, W.; Unger, S.; Artmeier-Brandt, U.; Weimann, G.; Wensing, G. Single-dose pharmacokinetics, pharmacodynamics, tolerability, and safety of the soluble guanylate cyclase stimulator BAY 63-2521: an ascending-dose study in healthy male volunteers (2008), J. Clin. Pharmacol., 48, 926-934.
[Moreno 2008] Moreno, J.A.; Sullivan, K.A.; Carbone, D.L.; Hanneman, W.H.; Tjalkens, R.B. Manganese potentiates nuclear factor-kappaB-dependent expression of nitric oxide synthase 2 in astrocytes by activating soluble guanylate cyclase and extracellular responsive kinase signaling pathways (2008), J. Neurosci. Res., 86, 2028-2038.
[Fusi 2008] Fusi, F.; Ferrara, A.; Koorbanally, C.; Crouch, N.R.; Mulholland, D.A.; Sgaragli, G. Vascular myorelaxing activity of isolates from South African Hyacinthaceae partly mediated by activation of soluble guanylyl cyclase in rat aortic ring preparations (2008), J. Pharm. Pharmacol., 60, 489-497.
[Nagayama 2008] Nagayama, T.; Zhang, M.; Hsu, S.; Takimoto, E.; Kass, D.A. Sustained soluble guanylate cyclase stimulation offsets nitric-oxide synthase inhibition to restore acute cardiac modulation by sildenafil (2008), J. Pharmacol. Exp. Ther., 326, 380-387.
[Fernandes 2008] Fernandes, D.; de Sordi, R.; Pacheco, L.K.; Nardi, G.M.; Heckert, B.T.; Villela, C.G.; Lobo, A.R.; Barja-Fidalgo, C.; Assreuy, J. Late but not early inhibition of soluble guanylate cyclase decreases mortality in a rat sepsis model (2008), J. Pharmacol. Exp. Ther., 328, 991-999.
[Szmidt-Jaworska 2008] Szmidt-Jaworska, A.; Jaworski, K.; Kopcewicz, J. Effect of light on soluble guanylyl cyclase activity in Pharbitis nil seedlings (2008), J. Photochem. Photobiol. B Biol., 93, 9-15.
[Duda 2009] Duda, T.; Bharill, S.; Wojtas, I.; Yadav, P.; Gryczynski, I.; Gryczynski, Z.; Sharma, R.K. Atrial natriuretic factor receptor guanylate cyclase signaling: new ATP-regulated transduction motif (2009), Mol. Cell. Biochem., 324, 39-53.
[Mayer 2008] Mayer, B.; Kleschyov, A.L.; Stessel, H.; Russwurm, M.; Munzel, T.; Koesling, D.; Schmidt, K. Inactivation of soluble guanylate cyclase by stoichiometric S-nitrosation (2008), Mol. Pharmacol., 75, 886-891.
[Sun 2009] Sun, L.; Wang, H.; Hu, J.; Han, J.; Matsunami, H.; Luo, M. Guanylyl cyclase-D in the olfactory CO2 neurons is activated by bicarbonate (2009), Proc. Natl. Acad. Sci. USA, 106, 2041-2046.
[Mathis 2008] Mathis, K.J.; Emmons, T.L.; Curran, D.F.; Day, J.E.; Tomasselli, A.G. High yield purification of soluble guanylate cyclase from bovine lung (2008), Protein Expr. Purif., 60, 58-63.
[Emmons 2009] Emmons, T.L.; Mathis, K.J.; Shuck, M.E.; Reitz, B.A.; Curran, D.F.; Walker, M.C.; Leone, J.W.; Day, J.E.; Bienkowski, M.J.; Fischer, H.D.; Tomasselli, A.G. Purification and characterization of recombinant human soluble guanylate cyclase produced from baculovirus-infected insect cells (2009), Protein Expr. Purif., 65, 133-139.
[Toque 2008] Toque, H.A.; Antunes, E.; Teixeira, C.E.; De Nucci, G. Increased cyclic guanosine monophosphate synthesis and calcium entry blockade account for the relaxant activity of the nitric oxide-independent soluble guanylyl cyclase stimulator BAY 41-2272 in the rabbit penile urethra (2008), Urology, 72, 711-715.
[Morbidelli 2010] Morbidelli, L.; Pyriochou, A.; Filippi, S.; Vasileiadis, I.; Roussos, C.; Zhou, Z.; Loutrari, H.; Waltenberger, J.; Stoessel, A.; Giannis, A.; Ziche, M.; Papapetropoulos, A. The soluble guanylyl cyclase inhibitor NS-2028 reduces vascular endothelial growth factor-induced angiogenesis and permeability (2010), Am. J. Physiol. Regul. Integr. Comp. Physiol., 298, R824-R832.
[Newton 2010] Newton, M.; Niewczas, I.; Clark, J.; Bellamy, T.C. A real-time fluorescent assay of the purified nitric oxide receptor, guanylyl cyclase (2010), Anal. Biochem., 402, 129-136.
[Sovershaev 2009] Sovershaev, M.A.; Egorina, E.M.; Hansen, J.B.; Osterud, B.; Pacher, P.; Stasch, J.P.; Evgenov, O.V. Soluble guanylate cyclase agonists inhibit expression and procoagulant activity of tissue factor (2009), Arterioscler. Thromb. Vasc. Biol., 29, 1578-1586.
[Miller 2010] Miller, T.W.; Isenberg, J.S.; Roberts, D.D. Thrombospondin-1 is an inhibitor of pharmacological activation of soluble guanylate cyclase (2010), Br. J. Pharmacol., 159, 1542-1547.
[Mueck 2010] Mueck, W.; Frey, R. Population pharmacokinetics and pharmacodynamics of cinaciguat, a soluble guanylate cyclase activator, in patients with acute decompensated heart failure (2010), Clin. Pharmacokinet., 49, 119-129.
[Ribeiro 2010] Ribeiro, M.; Schofield, M.; Kemenes, I.; Benjamin, P.R.; OShea, M.; Korneev, S.A. Atypical guanylyl cyclase from the pond snail Lymnaea stagnalis: cloning, sequence analysis and characterization of expression (2010), Neuroscience, 165, 794-800.
[Haase 2010] Haase, N.; Haase, T.; Kraehling, J.R.; Behrends, S. Direct fusion of subunits of heterodimeric nitric oxide sensitive guanylyl cyclase leads to functional enzymes with preserved biochemical properties: evidence for isoform specific activation by ciguates (2010), Biochem. Pharmacol., 80, 1676-1683.
[Baskaran 2011a] Baskaran, P.; Heckler, E.J.; van den Akker, F.; Beuve, A. Aspartate 102 in the heme domain of soluble guanylyl cyclase has a key role in NO activation (2011), Biochemistry, 50, 4291-4297.
[Ramanathan 2011] Ramanathan, S.; Mazzalupo, S.; Boitano, S.; Montfort, W.R. Thrombospondin-1 and angiotensin II inhibit soluble guanylyl cyclase through an increase in intracellular calcium concentration (2011), Biochemistry, 50, 7787-7799.
[Shpakov 2010] Shpakov, A.; Derkach, K.; Chistyakova, O.; Pertseva, M. Changes in the functional activity of membrane-bound guanylate cyclase forms in tissues of diabetic rats (2010), Dokl. Biochem. Biophys., 433, 219-222.
[Robinson 2011] Robinson, J.W.; Potter, L.R. ATP potentiates competitive inhibition of guanylyl cyclase A and B by the staurosporine analog, Go6976: Reciprocal regulation of ATP and GTP binding (2011), J. Biol. Chem., 286, 33841-33844.
[Robinson 2012] Robinson, J.W.; Potter, L.R. Guanylyl cyclases A and B are asymmetric dimers that are allosterically activated by ATP binding to the catalytic domain (2012), Sci. Signal., 5, ra65.
[Soemmer 2018] Soemmer, A.; Sandner, P.; Behrends, S. BAY 60-2770 activates two isoforms of nitric oxide sensitive guanylyl cyclase Evidence for stable insertion of activator drugs (2018), Biochem. Pharmacol., 147, 10-20 .
[Makino 2018] Makino, R.; Obata, Y.; Tsubaki, M.; Iizuka, T.; Hamajima, Y.; Kato-Yamada, Y.; Mashima, K.; Shiro, Y. Mechanistic insights into the activation of soluble guanylate cyclase by carbon monoxide a multistep mechanism proposed for the BAY 41-2272 induced formation of 5-coordinate CO-heme (2018), Biochemistry, 57, 1620-1631 .
[Stuehr 2021] Stuehr, D.J.; Misra, S.; Dai, Y.; Ghosh, A. Maturation, inactivation, and recovery mechanisms of soluble guanylyl cyclase (2021), J. Biol. Chem., 296, 100336.